# Thiazole Biosynthesis I (PW002041)

Organism: Escherichia coli K-12 MG1655
Source: ECMDB

## Proteins
1-deoxy-D-xylulose-5-phosphate synthase (dxs, b0420, P77488); Dehydroglycine synthase (thiH, b3990, P30140); Thiazole synthase (thiG, b3991, P30139)

## Metabolites
1-Deoxy-D-xylulose 5-phosphate; 2-((2R,5Z)-2-Carboxy-4-methylthiazol-5(2H)-ylidene)ethyl phosphate; 5'-Deoxyadenosine; Carbon dioxide; D-Glyceraldehyde 3-phosphate; Dehydroglycine; Hydrogen ion; L-Methionine; L-Tyrosine; NADP; NADPH; Pyruvic acid; Water

## Reactions of these enzymes among the pathway's metabolites
1. D-Glyceraldehyde 3-phosphate + Pyruvic acid + Hydrogen ion => 1-Deoxy-D-xylulose 5-phosphate + Carbon dioxide; enzyme: 1-deoxy-D-xylulose-5-phosphate synthase (dxs)
2. D-Glyceraldehyde 3-phosphate + Hydrogen ion => Carbon dioxide + 1-Deoxy-D-xylulose 5-phosphate; enzyme: 1-deoxy-D-xylulose-5-phosphate synthase (dxs)
3. D-Glyceraldehyde 3-phosphate <=> 1-Deoxy-D-xylulose 5-phosphate; enzyme: 1-deoxy-D-xylulose-5-phosphate synthase (dxs)